Use of the bacterium Wolbachia is an innovative new strategy designed to break the cycle of dengue transmission. There are two main mechanisms by which Wolbachia could achieve this: by reducing the level of dengue virus in the mosquito and/or by shortening the host mosquito's lifespan. However, although Wolbachia shortens the lifespan, it also gives a breeding advantage which results in complex population dynamics. This study focuses on the development of a mathematical model to quantify the effect on human dengue cases of introducing Wolbachia into the mosquito population. The model consists of a compartment-based system of first-order differential equations; seasonal forcing in the mosquito population is introduced through the adult mosquito death rate. The analysis focuses on a single dengue outbreak typical of a region with a strong seasonally-varying mosquito population. We found that a significant reduction in human dengue cases can be obtained provided that Wolbachia-carrying mosquitoes persist when competing with mosquitoes without Wolbachia. Furthermore, using the Wolbachia strain WMel reduces the mosquito lifespan by at most 10% and allows them to persist in competition with non-Wolbachia-carrying mosquitoes. Mosquitoes carrying the WMelPop strain, however, are not likely to persist as it reduces the mosquito lifespan by up to 50%. When all other effects of Wolbachia on the mosquito physiology are ignored, cytoplasmic incompatibility alone results in a reduction in the number of human dengue cases. A sensitivity analysis of the parameters in the model shows that the transmission probability, the biting rate and the average adult mosquito death rate are the most important parameters for the outcome of the cumulative proportion of human individuals infected with dengue.
Publication: Modelling the transmission dynamics of dengue in the presence of Wolbachia. | Ndii MZ, Hickson RI, Allingham D, Mercer GN | Mathematical biosciences , 4/ 2015 , Volume 262 , pages: 157-166 , PubMed ID: 25645184 | School of Mathematical and Physical Sciences, The University of Newcastle, Australia; Department of Mathematics, The University of Nusa Cendana, Kupang-NTT, Indonesia. Electronic address: [e-mail removed]. | Use of the bacterium Wolbachia is an innovative new strategy designed to break the cycle of dengue transmission. There are two main mechanisms by which Wolbachia could achieve this: by reducing the level of dengue virus in the mosquito and/or by shortening the host mosquito's lifespan. However, although Wolbachia shortens the lifespan, it also gives a breeding advantage which results in complex population dynamics. This study focuses on the development of a mathematical model to quantify the effect on human dengue cases of introducing Wolbachia into the mosquito population. The model consists of a compartment-based system of first-order differential equations; seasonal forcing in the mosquito population is introduced through the adult mosquito death rate. The analysis focuses on a single dengue outbreak typical of a region with a strong seasonally-varying mosquito population. We found that a significant reduction in human dengue cases can be obtained provided that Wolbachia-carrying mosquitoes persist when competing with mosquitoes without Wolbachia. Furthermore, using the Wolbachia strain WMel reduces the mosquito lifespan by at most 10% and allows them to persist in competition with non-Wolbachia-carrying mosquitoes. Mosquitoes carrying the WMelPop strain, however, are not likely to persist as it reduces the mosquito lifespan by up to 50%. When all other effects of Wolbachia on the mosquito physiology are ignored, cytoplasmic incompatibility alone results in a reduction in the number of human dengue cases. A sensitivity analysis of the parameters in the model shows that the transmission probability, the biting rate and the average adult mosquito death rate are the most important parameters for the outcome of the cumulative proportion of human individuals infected with dengue.

Format: SBML (L2V4)

Annotations: isDescribedBy (1 statement); PubMed ---; hasTaxon (1 statement); Taxonomy Homo sapiens; hasProperty (5 statements); Mathematical Modelling Ontology Ordinary differential equation model; OMIT 0020446; NCIt Disease Vector; NCIt Population Study; OMIT 0004994

This describes Ndii2015-transmission dynamics of dengue in the presence of Wolbachia. (BioModels MODEL2003160002).